Reaction: NADH (MNXM10) + 2-Amino-3-oxovaleratee (MNXM165668) = 2-Amino-3-hydroxyvalerate (MNXM165667) + NAD(+) (MNXM8)
Not balanced or not checked.

The same reaction in each source database:
- SABIO-RK: NAD+ + 2-Amino-3-hydroxyvalerate = NADH + H+ + 2-Amino-3-oxovaleratee

Names: L-threonine 3-dehydrogenase
EC numbers: 1.1.1.103 (L-threonine 3-dehydrogenase)
Source identifiers: SABIO-RK 7235
MetaNetX MNXR133307
